SynGO synapse annotation of Ctbp2
Organism: Mus musculus
Type: Gene Ontology causal activity model
Rationale: Using two different antibodies in immunofluorescence and immuno-electron microscopy it is shown that CtBP2 is present in the presynaptic cytosol at synapses in the cerebellum. Although the antibodies do not discriminate between different gene products of CtBP2, the gene product RIBEYE was not detected in brain lysates. It is thus assumed that the detected protein is CtBP2 or CtBP2-S. 13.3.2017 Pim: - Literal: "To this end we utilized antibodies specific to either CtBP1 or CtBP2. The antibodies did, however, recognize all isoforms known to date expressed from the individual genes. However, as the specific antibody to ribbon-specific CtBP2 variant RIBEYE did not show any signal in homogenates from whole brain (data not shown), the signals described here are most likely derived from the long and short isoforms of CtBP1 and CtBP2.". Experimental description: Brains of adult C57/BL6 mice of mixed sex were used in all biochemical experiments and for preparation of brain slices

Annotated activities:
1. activity of Ctbp2 [confocal microscopy, electron microscopy, immunodetection assay: PMID 22745816]
   occurs in: presynaptic cytosol (part of glutamatergic synapse (part of cerebellum)) [PMID 22745816]

Gene products: Ctbp2